Moxisylyte hydrochloride (JAN)
KEGG drug D01571
Also called: Opilon (TN)

Properties:
Formula: C16H25NO3. HCl
Exact mass: 315.1601
Mol weight: 315.83

Efficacy:
Vasodilator (peripheral), alpha1-Adrenergic receptor antagonist

Targets:
ADRA1

Pathways of the targets:
Neuroactive ligand-receptor interaction (hsa04080)
Vascular smooth muscle contraction (hsa04270)

Class:
Cardiovascular agent
DG01466  Adrenergic receptor antagonist
DG01465  alpha-Adrenergic receptor antagonist
DG01457  alpha1-Adrenergic receptor antagonist

Classification:
Anatomical Therapeutic Chemical (ATC) classification > C CARDIOVASCULAR SYSTEM > C04 PERIPHERAL VASODILATORS > C04A PERIPHERAL VASODILATORS > C04AX Other peripheral vasodilators > C04AX10 Moxisylyte
Anatomical Therapeutic Chemical (ATC) classification > G GENITO URINARY SYSTEM AND SEX HORMONES > G04 UROLOGICALS > G04B UROLOGICALS > G04BE Drugs used in erectile dysfunction > G04BE06 Moxisylyte
Drug groups > Cardiovascular agent > DG01466  Adrenergic receptor antagonist > DG01465  alpha-Adrenergic receptor antagonist > DG01457  alpha1-Adrenergic receptor antagonist > DG00287  Moxisylyte
Target-based classification of drugs > G Protein-coupled receptors > Rhodopsin family > Adrenaline > ADRA1

Comment:
ATC code: C04AX10 G04BE06
Chemical structure group: DG00287

Cross-references:
CAS: 964-52-3
PubChem: 7848634
ChEBI: 31868
LigandBox: D01571
J-GLOBAL: J245.482C
